5-Aminolevulinate (cpd00338) in ModelSEED biochemistry

formula C5H9NO3, charge 0, mass 131.0; SMILES [NH3+]CC(=O)CCC(=O)[O-]; InChIKey ZGXJTSGNIOSYLO-UHFFFAOYSA-N

Synonyms: 5-Amino-4-oxopentanoate; 5-Amino-4-oxovaleric acid; 5-amino-4-oxo-pentanoate; 5-amino-4-oxo-pentanoic acid; 5-amino-4-oxopentanoate; 5-amino-4-oxopentanoic acid; 5-amino-levulinate; 5-amino-levulinic acid

KEGG C00430; MetaCyc 5-AMINO-LEVULINATE; ChEBI 356416; BiGG 5aop

Formed in:
- Glycine + H+ + Succinyl-CoA <=> CoA + CO2 + 5-Aminolevulinate (rxn00599, EC 2.3.1.37)
- H+ + 2-Amino-3-oxoadipate => CO2 + 5-Aminolevulinate (rxn01627, EC 2.3.1.37)
- H+ [outside] + 5-Aminolevulinate [outside] <=> H+ [inside] + 5-Aminolevulinate [inside] (rxn09702)
- 5-Aminolevulinate [inside] <=> 5-Aminolevulinate [outside] (rxn09790)
- Porphobilinogen => 2 5-Aminolevulinate (rxn30749)
Consumed in:
- 2 5-Aminolevulinate => 2 H2O + H+ + Porphobilinogen (rxn00029, EC 4.2.1.24)
- Pyruvate + 5-Aminolevulinate <=> L-Alanine + 4,5-Dioxopentanoate (rxn01628, EC 2.6.1.43)
- 5-Aminolevulinate <=> L-Glutamate1-semialdehyde (rxn01629, EC 5.4.3.8)
- ATP + CoA + 5-Aminolevulinate <=> PPi + AMP + 5-aminolevulinyl-CoA (rxn45445)